Left side:
- 1,2-dibutyryl-sn-glycero-3-phospho-(1D-myo-inositol-5-phosphate) [1,2-dibutyryl-sn-glycero-3-phospho-(1'D-myo-inositol-5'-phosphate)(3−)]: CHEBI:82605; formula C17H29O16P2, charge -3; SMILES CCCC(=O)OC[C@H](COP(=O)([O-])O[C@H]1[C@H](O)[C@@H](OP(=O)([O-])[O-])[C@H](O)[C@@H](O)[C@H]1O)OC(=O)CCC
- H2O [water]: CHEBI:15377; formula H2O, charge 0; SMILES O
Right side:
- 1,2-dibutyryl-sn-glycero-3-phospho-(1D-myo-inositol) [1,2-dibutyryl-sn-glycero-3-phospho-(1'D-myo-inositol)(1−)]: CHEBI:82606; formula C17H30O13P, charge -1; SMILES CCCC(=O)OC[C@H](COP(=O)([O-])O[C@@H]1[C@H](O)[C@H](O)[C@@H](O)[C@H](O)[C@H]1O)OC(=O)CCC
- phosphate [hydrogenphosphate]: CHEBI:43474; formula HO4P, charge -2; SMILES O=P([O-])([O-])O
Reaction SMILES (left to right): CCCC(=O)OC[C@H](COP(=O)([O-])O[C@H]1[C@H](O)[C@@H](OP(=O)([O-])[O-])[C@H](O)[C@@H](O)[C@H]1O)OC(=O)CCC.[H]O[H]>>CCCC(=O)OC[C@H](COP(=O)([O-])O[C@@H]1[C@H](O)[C@H](O)[C@@H](O)[C@H](O)[C@H]1O)OC(=O)CCC.O=P([O-])([O-])O
Status: approved, chemically balanced.

Enzymes curated in Swiss-Prot (5 proteins, 5 organisms):
- Mus musculus (Mouse): Ptpmt1, Phosphatidylglycerophosphatase and protein-tyrosine phosphatase 1 (Q66GT5; physiological direction left-to-right; experimental; PMID:15247229)
- Danio rerio (Zebrafish) (Brachydanio rerio): ptpmt1, Phosphatidylglycerophosphatase and protein-tyrosine phosphatase 1 (A1L293; physiological direction left-to-right; by similarity)
- Drosophila melanogaster (Fruit fly): PTPMT1, Phosphatidylglycerophosphatase and protein-tyrosine phosphatase 1 (Q86BN8; physiological direction left-to-right; by similarity)
- Homo sapiens (Human): PTPMT1, Phosphatidylglycerophosphatase and protein-tyrosine phosphatase 1 (Q8WUK0; physiological direction left-to-right; by similarity)
- Rattus norvegicus (Rat): Ptpmt1, Phosphatidylglycerophosphatase and protein-tyrosine phosphatase 1 (P0C089; physiological direction left-to-right; by similarity)

Literature: PMID:15247229

These participants make up RHEA:42584: 1,2-dibutyryl-sn-glycero-3-phospho-(1D-myo-inositol-5-phosphate) + H2O = 1,2-dibutyryl-sn-glycero-3-phospho-(1D-myo-inositol) + phosphate
Gene Ontology function: GO:0102091 phosphatidylinositol-5-phosphate phosphatase activity
Specific form of: a 1,2-diacyl-sn-glycero-3-phospho-(1D-myo-inositol-5-phosphate) + H2O = a 1,2-diacyl-sn-glycero-3-phospho-(1D-myo-inositol) + phosphate (RHEA:41147)
